D-Abequosyl-D-mannosyl-rhamnosyl-D-galactose-1-diphospholipid (cpd12624) in ModelSEED biochemistry

formula C79H130O24P2, charge -2, mass 1524.0; SMILES CC(C)=CCC/C(C)=C/CC/C(C)=C/CC/C(C)=C\CC/C(C)=C\CC/C(C)=C\CC/C(C)=C\CC/C(C)=C\CC/C(C)=C\CC/C(C)=C\CC/C(C)=C\COP(=O)([O-])OP(=O)([O-])O[C@H]1O[C@H](CO)[C@H](O)[C@H](O[C@@H]2O[C@@H](C)[C@H](O[C@H]3O[C@H](CO)[C@@H](O)[C@H](O[C@H]4O[C@H](C)[C@H](O)C[C@H]4O)[C@@H]3O)[C@@H](O)[C@H]2O)[C@H]1O; InChIKey PTVYOHQZLXNCIG-IXAGMXAFSA-L

Synonyms: alpha-Abe-(1->3)-alpha-D-Man-(1->4)-alpha-L-Rha-(1->3)-alpha-D-Gal-PP-Und; alpha-D-Abe-(1->3)-alpha-D-Man-(1->4)-alpha-L-Rha-(1->3)-alpha-D-Gal-di-trans,octa-cis-undecaprenyl diphosphate; alpha-D-abequopyranosyl-(1->3)-alpha-D-mannopyranosyl-(1->4)-alpha-L-rhamnopyranosyl-(1->3)-alpha-D-galactopyranosyl-diphospholipid

KEGG C04808; MetaCyc CPD-23725; ChEBI 157673

Formed in:
- CDP-abequose + D-Mannosyl-L-rhamnosyl-D-galactose-1-diphospholipid <=> H+ + CDP + D-Abequosyl-D-mannosyl-rhamnosyl-D-galactose-1-diphospholipid (rxn06733, EC 2.4.1.60)
- H+ [outside] + D-Abequosyl-D-mannosyl-rhamnosyl-D-galactose-1-diphospholipid [inside] <=> H+ [inside] + D-Abequosyl-D-mannosyl-rhamnosyl-D-galactose-1-diphospholipid [outside] (rxn59286)
Consumed in:
- 2 D-Abequosyl-D-mannosyl-rhamnosyl-D-galactose-1-diphospholipid => H+ + Bactoprenyl diphosphate + Salmonella enterica serotype O:4,27 O antigen (rxn58892)
- 2 D-Abequosyl-D-mannosyl-rhamnosyl-D-galactose-1-diphospholipid <=> H+ + Bactoprenyl diphosphate + Salmonella enterica serotype O:4 (B1) O antigen (rxn60356)